Proposed mechanism for the restoration of cell surface BMPR-II expression and signalling using exogenous BMP9 therapy
The promise of recombinant BMP ligands and other approaches targeting BMPR-II in the treatment of pulmonary arterial hypertension. Mark L. Ormiston, et al. Glob Cardiol Sci Pract. 2015;2015(4):47. PMC4710869, F2

Proposed mechanism for the restoration of cell surface BMPR-II expression and signalling using exogenous BMP9 therapy. Left panel: Under normal conditions an individual possesses two wild-type alleles for BMPR2. Under these circumstances BMP9 signalling involves signalling via the ALK1:BMPR-II ligand receptor complex and activation of the Smad1/4 transcriptional complex. This promotes BMPR-II mRNA transcription and synthesis and trafficking of newly-synthesised BMPR-II to the cell surface where it complexes with ALK1, which has been recycled via the endosomal pathway. In the presence of BMP9, this feed forward pathway continues in an autoregulatory loop.Middle panel: in patients with a heterozygous mutation in BMPR2 leading to haploinsufficiency, cell surface BMPR-II is reduced and in its place, ActRII-A can form a complex with available ALK1 but this does not promote autoregulatory BMPR-II production in response to endogenous concentrations of BMP9, which remain unchanged. The reduced signalling through BMPR-II leads to reduced BMPR-II levels of the receptor at the cell surface. Right Panel: Administration of exogenous BMP9 to PAH patients with a heterozygous mutation in BMPR2, increases the circulating concentration of BMP9 which increases signalling via the Smad1/4 complex to induce BMPR-II protein expression. This shifts the equilibrium of the BMPR-II:ActR-IIA ratio in favour of BMPR-II associating with the available ALK1 and thus restores the autoregulatory production of BMPR-II in response to BMP9, thus restoring normal endothelial BMP9 signalling.

Candidate Homo sapiens genes, from OCR of the figure and alias matching: GDF2, BMPR2, SMAD4
